D-alanine biosynthesis in Actinobacillus succinogenes (strain ATCC 55618 / DSM 22257 / CCUG 43843 / 130Z)

Class: Amino-acid biosynthesis

Sub-pathway: D-alanine from L-alanine
Step 1 of 1: Alanine racemase, gene alr (Asuc_1426), UniProt A6VP88, EC 5.1.1.1
  L-alanine = D-alanine [RHEA:20249]
  Cofactors: pyridoxal 5'-phosphate
  Function: Catalyzes the interconversion of L-alanine and D-alanine. May also act on other amino acids.
  Evidence for the pathway: by sequence model
